FMN-dependent NADH-azoreductase 1, AzoR1 azobenzene reductase, AzoR (azoR1, PA0785); also called azoR

Organism: Pseudomonas aeruginosa PAO1
Location: Cytoplasmic Membrane
General function: oxidation-reduction process
Specific function: oxidoreductase activity, acting on other nitrogenous compounds as donors, oxidoreductase activity, acting on NAD(P)H, quinone or similar compound as acceptor

Gene Ontology
Function: oxidoreductase activity, acting on other nitrogenous compounds as donors; oxidoreductase activity, acting on NAD(P)H, quinone or similar compound as acceptor
Process: oxidation-reduction process